CMA dysfunction contributes to multiple diseases
Selective protein degradation through chaperone‑mediated autophagy: Implications for cellular homeostasis and disease (Review). Jiahui Huang, et al. Mol Med Rep. 2025 Jan;31(1). PMC11542157, F6

CMA dysfunction contributes to multiple diseases. In lung diseases, exposure to cigarette smoke extract is known to induce an increase in the UPR in human bronchial epithelial cells, thereby promoting apoptosis and ultimately contributing to the development of chronic obstructive pulmonary disease. Overexpression of LAMP2A has been shown to mitigate this UPR and can potentially reverse apoptosis. CMA enables the degradation of N-CoR, a factor that is associated with MCL1 errors, thereby promoting the survival of NSCLC cells. Macrophages are presumed to be the primary cell type expressing CMA markers in cardiovascular diseases. A reduction in CMA activity leads to the activation of the NLRP3 inflammasome in macrophages, subsequently promoting IL-1β secretion, vascular inflammation and atherosclerosis progression. Furthermore, CMA is instrumental in the functionality and metabolism of new blood vessels. Chronic HCV infection markedly increases the risk of hepatic steatosis. Co-culturing HCV with free fatty acids leads to downregulation of IFNAR1, subsequently inhibiting the antiviral activity of IFN-α and inducing hepatic steatosis. IFNAR1 is capable of colocalizing with LAMP2A for degradation through CMA. Activation of CMA results in the degradation of beclin 1, thereby inhibiting the endocytosis of EGFR and subsequently activating EGFR signaling. This causes autophagosome-lysosome damage and the activation of downstream carcinogenic signaling pathways such as RAS/RAF/MEK/ERK, eventually leading to the growth of cirrhotic hepatocellular carcinoma. Various forms of nephropathy are associated with abnormally high levels of lys-HSC70, and CMA upregulates toxic modifications in renal tubular cells in response to α2-microglobulin. Decreased activity of LAMP2A leads to increased expression of the nuclear transcription factor Pax2, thereby upregulating the proliferation of renal tubular cells and promoting hypertrophy. Macrophages are presumed to be the primary cell type expressing CMA markers in cardiovascular diseases. A reduction in CMA activity leads to the activation of the NLRP3 inflammasome in macrophages, subsequently promoting IL-1β secretion, vascular inflammation and atherosclerosis progression. Furthermore, CMA is instrumental in the functionality and metabolism of new blood vessels. Chronic HCV infection markedly increases the risk of hepatic steatosis. Co-culturing HCV with free fatty acids leads to downregulation of IFNAR1, subsequently inhibiting the antiviral activity of IFN-α and inducing hepatic steatosis. IFNAR1 is capable of colocalizing with LAMP2A for degradation through CMA. Activation of CMA results in the degradation of beclin 1, thereby inhibiting the endocytosis of EGFR and subsequently activating EGFR signaling. This causes autophagosome-lysosome damage and the activation of downstream carcinogenic signaling pathways such as RAS/RAF/MEK/ERK, eventually leading to the growth of cirrhotic hepatocellular carcinoma. Various forms of nephropathy are associated with abnormally high levels of lys-HSC70, and CMA upregulates toxic modifications in renal tubular cells in response to α2-microglobulin. Decreased activity of LAMP2A leads to increased expression of the nuclear transcription factor Pax2, thereby upregulating the proliferation of renal tubular cells and promoting hypertrophy. The figure was generated using Adobe Illustrator 2021, version 25.0, by Adobe Inc. CSE, cigarette smoke extract; CMA, chaperone-mediated autophagy; NRF2, nuclear factor, erythroid 2; LAMP2A, lysosome-associated membrane protein 2A; UPR, unfolded protein response; MCL1, myeloid cell leukemia 1; N-CoR, nuclear receptor co-repressor; NSCLC, non-small cell lung cancer; NLRP3, NLR family pyrin domain containing 3; IL-1β, interleukin 1 beta; HCV, hepatitis C virus; FFA, free fatty acid; IFN-α, interferon alpha; IFNAR1, interferon alpha and beta receptor subunit 1; EGFR, epidermal growth factor receptor; HSC70, heat shock cognate 70; Pax2, paired box 2

Possible Homo sapiens genes, matched automatically to the figure's text: NLRP3, MCL1, EGFR, PAX2, EGF
